MNXR194886: reaction in the MetaNetX namespace

Reaction: Rab1b-mantdGDP + phosphate = Rab1b-mantGTP + H2O
Not balanced or not checked.
Compounds:
- Rab1b-mantdGDP (MNXM1137251; sabiorkM:31573)
- phosphate (MNXM9; chebi:43474), HO4P, charge -2, SMILES [H]OP(=O)([O-])[O-]
- Rab1b-mantGTP (MNXM1137255; sabiorkM:31577)
- H2O (WATER; mnx:WATER), H2O, charge 0, SMILES [H]O[H]
EC numbers: 3.6.5

The same reaction in each source database:
- SABIO-RK 15444: H2O + Rab1b-mantGTP = Phosphate + Rab1b-mantdGDP
